Reaction: H(+) [side 1] + ADP [side 1] + 6'-beta-hydroxy-methyl-simvastatin-acid form [side 2] + phosphate [side 1] = ATP [side 1] + 6'-beta-hydroxy-methyl-simvastatin-acid form [side 1] + H2O [side 1]
Mass and charge balanced. Transport between compartments.
Compounds:
- H(+) (MNXM1; mnx:PROTON), H, charge 1, SMILES [H+]
- ADP (MNXM40333; chebi:456216), C10H12N5O10P2, charge -3, SMILES NC1=NC=NC2=C1N=CN2[C@@H]1O[C@H](COP(=O)([O-])OP(=O)([O-])[O-])[C@@H](O)[C@H]1O
- 6'-beta-hydroxy-methyl-simvastatin-acid form (MNXM744466; biggM:6hmsmvacid), C25H40O7, charge 0, SMILES CCC(C)(C)C(=O)OC1CC(CO)C=C2C=CC(C)C(CCC(O)CC(O)CC(=O)O)C21
- phosphate (MNXM9; chebi:43474), HO4P, charge -2, SMILES [H]OP(=O)([O-])[O-]
- ATP (MNXM3; chebi:30616), C10H12N5O13P3, charge -4, SMILES NC1=NC=NC2=C1N=CN2[C@@H]1O[C@H](COP(=O)([O-])OP(=O)([O-])OP(=O)([O-])[O-])[C@@H](O)[C@H]1O
- H2O (WATER; mnx:WATER), H2O, charge 0, SMILES [H]O[H]

The same reaction in each source database:
- BiGG: ADP C10H12N5O10P2 [cytosol] + H+ [cytosol] + Phosphate [cytosol] + 6'-beta-hydroxy-methyl-simvastatin-acid form [extracellular] = ATP C10H12N5O13P3 [cytosol] + H2O H2O [cytosol] + 6'-beta-hydroxy-methyl-simvastatin-acid form [cytosol]
- VMH: Water [cytosol] + ATP [cytosol] + 6-beta-hydroxy-methyl-simvastatin-acid form [cytosol] => h [cytosol] + ADP [cytosol] + hydrogenphosphate [cytosol] + 6-beta-hydroxy-methyl-simvastatin-acid form [extracellular]

Names: Efflux of 6-beta-hydroxy-methyl-simvastatin-acid into bile

Source identifiers: BiGG 6HMSMVACIDteb, VMH 6HMSMVACIDteb
MetaNetX MNXR154092
